MNXR196962: reaction in the MetaNetX namespace

Reaction: 8-O-methyl-13-hydroxynorjavanicin + CO2 = 8-O-methyl-13-carboxynorjavanicin
Not balanced or not checked.

The same reaction in each source database:
- ModelSEED rxn42592: 8-O-methyl-13-carboxynorjavanicin = CO2 + 8-O-methyl-13-hydroxynorjavanicin
